Enhancing cancer immunotherapy using antiangiogenics: opportunities and challenges
Enhancing cancer immunotherapy using antiangiogenics: opportunities and challenges. Dai Fukumura, et al. Nat Rev Clin Oncol. ;15(5):325-340. PMC5921900, F2

Abnormalities in the tumour vasculature result in hypoxia and acidosis of the tumour microenvironment (TME), which in turn contribute to immunosuppression via several mechanisms. These mechanisms include increased accumulation, activation, and expansion of immunosuppressive regulatory T (Treg) cells; recruitment of inflammatory monocytes and tumour-associated macrophages (TAMs) and reprogramming of TAMs from an anticancer M1-like phenotype towards the pro-tumour M2 phenotype; suppression of dendritic cell (DC) maturation, which results in impaired antigen presentation and activation of tumour-specific cytotoxic T lymphocytes (CTLs); and expansion of abnormal endothelial cells (ECs) with immunosuppressive phenotypes. Importantly, the programmed cell death protein 1 (PD-1)–programmed cell death 1 ligand 1 (PD-L1) pathway is often activated in the TME as a mechanism to evade anticancer immune responses, with upregulation of PD-L1 expression on TAMs, DCs, and ECs, as well as on tumour cells. In addition, tumour-infiltrating CTLs typically upregulate PD-1, marking them as dysfunctional or ‘exhausted’ and limiting their cytotoxic potential against tumour cells. Overall, the consequence of aberrant tumour angiogenesis and vascular abnormality is an immunosuppressive TME. ANG2, angiopoietin 2; CCL, C-C-motif chemokine ligand; CXCL12, C-X-C-motif chemokine ligand 12; CSF1, macrophage colony-stimulating factor 1; FASL, FAS antigen ligand; GM-CSF, granulocyte–macrophage colony-stimulating factor; TGFβ, transforming growth factor β.

Candidate Homo sapiens genes, from OCR of the figure and alias matching: CCL17, CCL22, CCL28, CSF1, CCL2, CXCL12, TAM
Candidate Mus musculus genes, from OCR of the figure and alias matching: Ccl17, Ccl22, Ccl28, 1T, Csf1, Ccl2, Cxcl12, Ang2, It, Fasl
